TSKU: innate immunity interactions
Curated in InnateDB. Organism: Homo sapiens.

TSKU physically associates with FZD4 (physical association). coimmunoprecipitation, fibroblast, kidney, PMID 21856951